Reaction: 1-Methylpyrrolinium + 3-Oxoglutarate <=> 4-(1-Methyl-2-pyrrolidinyl)-3-oxobutanoate + CO2 + H+
KEGG reaction R13544

[Equation]
1-Methylpyrrolinium + 3-Oxoglutarate <=> 4-(1-Methyl-2-pyrrolidinyl)-3-oxobutanoate + CO2 + H+

[Compounds]
CO2 (C00011, CO2)
H+ (C00080, H)
1-Methylpyrrolinium (C06178, C5H10N)
4-(1-Methyl-2-pyrrolidinyl)-3-oxobutanoate (C22421, C9H15NO3)
3-Oxoglutarate (C23054)

[Pathways]
Tropane, piperidine and pyridine alkaloid biosynthesis (map00960)
Metabolic pathways (map01100)
Biosynthesis of secondary metabolites (map01110)

[Comment]
spontaneous
nonenzymatic Mannich condensation

[References]
Wang YJ et al. Genomic and structural basis for evolution of tropane alkaloid biosynthesis. Proc Natl Acad Sci U S A 120:e2302448120 (2023) PMID:37068250
